EC 3.4.24.11: neprilysin (BRENDA) (part 1 of 9)
Reaction: preferential cleavage of polypeptides between hydrophobic residues, particularly with Phe or Tyr at P1'
Class: Hydrolases > Acting on peptide bonds (peptidases) > Metalloendopeptidases
Synonyms: Endopeptidase-2, membrane metalloendopeptidase, neutral endopeptidase, kidney-brush-border neutral peptidase, enkephalinase, kidney-brush-border neutral proteinase, kidney-brush-border neutral endopeptidase, peptidase, membrane metalloendo-, peptidase, endo-, antigen, CALLA (common acute lymphoblastic leukemia-associated), CALLA antigen, glycoprotein, CALLA, CALLA (common acute lymphoblastic leukemia-associated) antigens, CALLA glycoproteins, common acute lymphoblastic leukemia-associated antigens, endopeptidase-24.11, neutral metallendopeptidase, acute lymphoblastic leukemia antigen, CALLA, NEP, neutral endopeptidase 24.11, CD10, common acute lymphoblastic leukemia antigen, Common acute lymphocytic leukemia antigen, MME, SEP, CD10/neutral endopeptidase, CD10/neutral endopeptidase 24.11, NEP/CD10, NEP 24.11, neutral endopeptidase 24.11/CD10, NEP-1, EP24.11, NEP2, NL-1, NEP, enkephalinase, neutrophil cluster-differentiation antigen 10, common acute lymphoblastic leukemia antigen, neprilysin, neprilysin 4, NEP4A, endopeptidase CD10, NEP4B, neprilypsin, skin fibroblast elastase, membrane metallo-endopeptidase, atriopeptidase, Abeta-degrading enzyme

Protein:
- Mus musculus, Rattus norvegicus, Homo sapiens, Bos taurus, Sus scrofa, Oryctolagus cuniculus, Schistocerca gregaria, Ascaris suum, Canis lupus familiaris, Lactococcus lactis, Caenorhabditis elegans, Cavia porcellus, Felis catus [Beynon 1981, Stephenson 1988, Danilewicz 1989, Gros 1989, D'Adamio 1989, Sullivan 1989, Pauwels 1989, Beaumont 1989, Bourne 1989, Erdös 1989, Isaac 1988, Vanneste 1988, Painter 1988, Malfroy 1988, Sajid 1995, Lorkowski 1987, Kanazawa 1992, Zajac 1987, Malfroy 1987a, Malfroy 1987b, Waksman 1986, Jackson 1986, Bowes 1986a, Vogt-Schaden 1989, Bowes 1986b]
- further papers [Dion 1997, Hooper 1985, Kenny 1985, Fournie-Zaluski 1992, Turner 1985, Gee 1985, Matsas 1984a, Matsas 1984b, Relton 1983, Fulcher 1983, Matsas 1983, Lian 1996, Landry 1993, Malfroy 1982, Orlowski 1981, Soleilhac 1996, Roques 1993, Welches 1993, Schulz 1991, Spillantini 1990, Li 1995, Hupe-Sodmann 1995, Milhiet 1992, Gabrilovac 2004, Trebbien 2004]
- further papers [Rice 2004, Walther 2004, Kajiyama 2005, Pryde 2006, Spanier 2005, Marr 2004, Broccolini 2006, Pardossi-Piquard 2006, Iwata 2004, Ayoub 2006, Huang 2004, Carter 2006, Skidgel 2004, Song 2004, Oh-Hashi 2008, de Gortari 2007, Barros 2007, Pryde 2007, Moro 2007, Barber 2006, Goodman 2006, Broccolini 2008, Miners 2006, Miners 2008, Daily 2006]
- further papers [Kozlovski 2007, Kiss 2006, Dolcini 2008, Chen 2009, Bukowska 2008, Thomas 2008, Mak 2008, Wang 2009, Yao 2008, Guan 2009, Meilandt 2009, Burgos-Ramos 2009, Zaheer-ul-Haq 2009, Betts 2008, Kraemer 2008, Maeshiro 2008, Takeuchi 2008, Belyaev 2009, Davidson 2009, Fitzpatrick 2009, Zraika 2010, Liang 2010, Davies 2009, Gu 2010, Ruilope 2010]
- further papers [Gunia 2010, Huehne 2010, Sekiguchi 2009, Jacob 2009, Hafez 2011, Groubman 2010, Glossop 2011, Li 2010, Morales-Mulia 2012, Chen 2010, Marr 2014]
- SW strain and C57B1/6J strain; Mus musculus [Carter 2006]
- adult male Wilstar; Rattus norvegicus [Sansoe 2006]
- beagle dog; Canis lupus familiaris [Imaki 2008]
- expression in Drosophila melanogaster; Homo sapiens [Iijima-Ando 2008]
- expression in mouse; Homo sapiens [Spencer 2008, Rose 2009]
- patients with prostate cancer; Homo sapiens [Fleischmann 2008]
- transgenic expression in mouse; Homo sapiens [El-Amouri 2008]
- Mme (P07861); Rattus norvegicus, Rattus norvegicus Wistar-Hannover [Schmid 2005, Morisaki 2013, de Oliveira 2018]

References:
[Beynon 1981] Beynon, R.J.; Shannon, J.D.; Bond, J.S. Purification and characterization of a metallo-endoproteinase from mouse kidney (1981), Biochem. J., 199, 591-598.
[Stephenson 1988] Stephenson, S.L.; Kenny, A.J. The metabolism of neuropeptides. Hydrolysis of peptides by the phosphoramidon-insensitive rat kidney enzyme endopeptidase-2 and by rat microvillar membranes (1988), Biochem. J., 255, 45-51.
[Danilewicz 1989] Danilewicz, J.C.; Barclay, P.L.; Barnish, I.T.; Brown, D.; Campbell, S.F.; James, K.; Samuels, G.M.R.; Terrett, N.K.; Wythes, M.J. UK-69,578, a novel inhibitor of EC 3.4.24.11 which increases endogenous ANF levels and is natriuretic and diuretic (1989), Biochem. Biophys. Res. Commun., 164, 58-65.
[Gros 1989] Gros, C.; Souque, A.; Schwartz, J.C.; Duchier, J.; Cournot, A.; Baumer, P.; Lecomte, J.M. Protection of atrial natriuretic factor against degradation: diuretic and natriuretic responses after in vivo inhibition of enkephalinase (EC 3.4.24.11) by acetorphan (1989), Proc. Natl. Acad. Sci. USA, 86, 7580-7584.
[D'Adamio 1989] D'Adamio, L.; Shipp, M.A.; Masteller, E.L.; Reinherz, E.L. Organization of the gene encoding common acute lymphoblastic leukemia antigen (neutral endopeptidase 24.11): multiple miniexons and separate 5 untranslated regions (1989), Proc. Natl. Acad. Sci. USA, 86, 7103-7107.
[Sullivan 1989] Sullivan, J.; Johnson, A.R. Detection and analysis of neutral endopeptidase from tissues with substrate gel electrophoresis (1989), Biochem. Biophys. Res. Commun., 162, 300-307.
[Pauwels 1989] Pauwels, S.; Najdovski, T.; Dimaline, R.; Lee, C.M.; Deschodt-Lanckman, M. Degradation of human gastrin and CCK by endopeptidase 24.11: differential behaviour of the sulphated and unsulphated peptides (1989), Biochim. Biophys. Acta, 996, 82-88.
[Beaumont 1989] Beaumont, A.; Brouet, J.C.; Roques, B.P. Neutral endopeptidase 24.11 and angiotensin converting enzyme like activity in CALLA positive and CALLA negative lymphoid cells (1989), Biochem. Biophys. Res. Commun., 160, 1323-1329.
[Bourne 1989] Bourne, A.; Barnes, K.; Taylor, B.A.; Turner, A.J.; Kenny, A.J. Membrane peptidases in the pig choroid plexus and on other cell surfaces in contact with the cerebrospinal fluid (1989), Biochem. J., 259, 69-80.
[Erdös 1989] Erdös, E.G.; Skidgel, R.A. Neutral endopeptidase 24.11 (enkephalinase) and related regulators of peptide hormones (1989), FASEB J., 3, 145-151.
[Isaac 1988] Isaac, R.E. Neuropeptide-degrading endopeptidase activity of locust (Schistocerca gregaria) synaptic membranes (1988), Biochem. J., 255, 843-847.
[Vanneste 1988] Vanneste, Y.; Michel, A.; Dimaline, R.; Najdovski, T.; Deschodt-Lanckman, M. Hydrolysis of alpha-human atrial natriuretic peptide in vitro by human kidney membranes and purified endopeptidase-24.11. Evidence for a novel cleavage site (1988), Biochem. J., 254, 531-537.
[Painter 1988] Painter, R.G.; Dukes, R.; Sullivan, J.; Carter, R.; Erdös, E.G.; Johnson, A.R. Function of neutral endopeptidase on the cell membrane of human neutrophils (1988), J. Biol. Chem., 263, 9456-9461.
[Malfroy 1988] Malfroy, B.; Kuang, W.J.; Seeburg, P.H.; Mason, A.J.; Schofield, P.R. Molecular cloning and amino acid sequence of human enkephalinase (neutral endopeptidase) (1988), FEBS Lett., 229, 206-210.
[Sajid 1995] Sajid, M.; Isaac, R.E. Identification and properties of a neuropeptide-degrading endopeptidase (neprilysin) of Ascaris suum muscle (1995), Parasitology, 111, 599-608.
[Lorkowski 1987] Lorkowski, G.; Zijderhand-Bleekemolen, J.E.; Erdös, E.G.; von Figura, K.; Hasilik, A. Neutral endopeptidase-24.11 (enkephalinase). Biosynthesis and localization in human fibroblasts (1987), Biochem. J., 248, 345-350.
[Kanazawa 1992] Kanazawa, M.; Casley, D.J.; Sybertz, E.J.; Haslanger, M.F.; Johnston, C.I. Localization and characterization of neutral metalloendopeptidase (EC 3.4.24.11), the degradative enzyme for atrial natriuretic peptide, in rat kidney using a radioiodinated neutral metalloendopeptidase inhibitor (1992), J. Pharmacol. Exp. Ther., 261, 1231-1237.
[Zajac 1987] Zajac, J.M.; Charnay, Y.; Soleilhac, J.M.; Sales, N.; Roques, B.P. Enkephalin-degrading enzymes and angiotensin-converting enzyme in human and rat meninges (1987), FEBS Lett., 216, 118-122.
[Malfroy 1987a] Malfroy, B.; Burnier, J. New substrates for enkephalinase (neutral endopeptidase) based on fluorescence energy transfer (1987), Biochem. Biophys. Res. Commun., 143, 58-66.
[Malfroy 1987b] Malfroy, B.; Schofield, P.R.; Kuang, W.J.; Seeburg, P.H.; Mason, A.J.; Henzel, W.J. Molecular cloning and amino acid sequence of rat enkephalinase (1987), Biochem. Biophys. Res. Commun., 144, 59-66.
[Waksman 1986] Waksman, G.; Hamel, E.; Delay-Goyet, P.; Roques, B.P. Neuronal localization of the neutral endopeptidase enkephalinase in rat brain revealed by lesions and autoradiography (1986), EMBO J., 5, 3163-3166.
[Jackson 1986] Jackson, D.G.; Hersh, L.B. Reaction of neutral endopeptidase 24.11 (enkephalinase) with arginine reagents (1986), J. Biol. Chem., 261, 8649-8654.
[Bowes 1986a] Bowes, M.A.; Kenny, A.J. Endopeptidase-24.11 in pig lymph nodes. Purification and immunocytochemical localization in reticular cells (1986), Biochem. J., 236, 801-810.
[Vogt-Schaden 1989] Vogt-Schaden, M.; Gagelmann, M.; Hock, D.; Herbst, F.; Forssmann, W.G. Degradation of porcine brain natriuretic peptide (pBNP-26) by endoprotease-24.11 from kidney cortical membranes (1989), Biochem. Biophys. Res. Commun., 161, 1177-1183.
[Bowes 1986b] Bowes, M.A.; Kenny, A.J. Endopeptidase-24.11 in lymphoid tissues (1986), Biochem. Soc. Trans., 14, 75-76.
[Dion 1997] Dion, N.; Cohen, P.; Crine, P.; Boileau, G. Characterisation of neprilysin (EC 3.4.24.11) S2 subsite (1997), FEBS Lett., 411, 140-144.
[Hooper 1985] Hooper, N.M.; Kenny, A.J.; Turner, A.J. The metabolism of neuropeptides. Neurokinin A (substance K) is a substrate for endopeptidase-24.11 but not for peptidyl dipeptidase A (angiotensin-converting enzyme) (1985), Biochem. J., 231, 357-361.
[Kenny 1985] Kenny, A.J.; Bowes, M.A.; Gee, N.S.; Matsas, R. Endopeptidase-24.11: a cell-surface enzyme for metabolizing regulatory peptides (1985), Biochem. Soc. Trans., 13, 293-295.
[Fournie-Zaluski 1992] Fournie-Zaluski, M.C.; Soleilhac, J.M.; Turcaud, S.; Lai-Kuen, R.; Crine, P.; Beaumont, A.; Roques, B.P. Development of [125I]RB104, a potent inhibitor of neutral endopeptidase 24.11, and its use in detecting nanogram quantities of the enzyme by inhibitor gel electrophoresis (1992), Proc. Natl. Acad. Sci. USA, 89, 6388-6392.
[Turner 1985] Turner, A.J.; Matsas, R.; Kenny, A.J. Endopeptidase-24.11 and neuropeptide metabolism (1985), Biochem. Soc. Trans., 13, 39-42.
[Gee 1985] Gee, N.S.; Bowes, M.A.; Buck, P.; Kenny, A.J. An immunoradiometric assay for endopeptidase-24.11 shows it to be a widely distributed enzyme in pig tissues (1985), Biochem. J., 228, 119-126.
[Matsas 1984a] Matsas, R.; Kenny, A.J.; Turner, A.J. The metabolism of neuropeptides. The hydrolysis of peptides, including enkephalins, tachykinins and their analogues, by endopeptidase-24.11 (1984), Biochem. J., 223, 433-440.
[Matsas 1984b] Matsas, R.; Turner, A.J.; Kenny, A.J. Endopeptidase-24.11 and aminopeptidase activity in brain synaptic membranes are jointly responsible for the hydrolysis of cholecystokinin octapeptide (CCK-8) (1984), FEBS Lett., 175, 124-128.
[Relton 1983] Relton, J.M.; Gee, N.S.; Matsas, R.; Turner, A.J.; Kenny, A.J. Purification of endopeptidase-24.11 ( enkephalinase ) from pig brain by immunoadsorbent chromatography (1983), Biochem. J., 215, 519-523.
[Fulcher 1983] Fulcher, I.S.; Kenny, A.J. Proteins of the kidney microvillar membrane. The amphipathic forms of endopeptidase purified from pig kidneys (1983), Biochem. J., 211, 743-753.
[Matsas 1983] Matsas, R.; Fulcher, I.S.; Kenny, A.J.; Turner, A.J. Substance P and [Leu]enkephalin are hydrolyzed by an enzyme in pig caudate synaptic membranes that is identical with the endopeptidase of kidney microvilli (1983), Proc. Natl. Acad. Sci. USA, 80, 3111-3115.
[Lian 1996] Lian, W.; Wu, D.; Konings, W.N.; Mierau, I.; Hersh, L.B. Heterologous expression and characterization of recombinant Lactococcus lactis neutral endopeptidase (neprilysin) (1996), Arch. Biochem. Biophys., 333, 121-126.
[Landry 1993] Landry, C.; Santagata, P.; Bawab, W.; Fournie-Zaluski, M.C.; Roques, B.P.; Vinay, P.; Crine, P. Characterization of neutral endopeptidase 24.11 in dog glomeruli (1993), Biochem. J., 291, 773-779.
[Malfroy 1982] Malfroy, B.; Schwartz, J.C. Properties of enkephalinase from rat kidney: comparison of dipeptidyl-carboxypeptidase and endopeptidase activities (1982), Biochem. Biophys. Res. Commun., 106, 276-285.
[Orlowski 1981] Orlowski, M.; Wilk, S. Purification and specificity of a membrane-bound metalloendopeptidase from bovine pituitaries (1981), Biochemistry, 20, 4942-4950.
[Soleilhac 1996] Soleilhac, J.M.; Lafuma, C.; Porcher, J.M.; Auburtin, G.; Roques, B.P. Characterization of a soluble form of neutral endopeptidase-24.11 (EC 3.4.24.11) in human serum: enhancement of its activity in serum of underground miners exposed to coal dust particles (1996), Eur. J. Clin. Invest., 26, 1011-1017.
[Roques 1993] Roques, B.P.; Noble, F.; Dauge, V.; Fournie-Zaluski, M.C.; Beaumont, A. Neutral endopeptidase 24.11: structure, inhibition, and experimental and clinical pharmacology (1993), Pharmacol. Rev., 45, 87-146.
[Welches 1993] Welches, W.R.; Broshihan, K.B.; Ferrario, C.M. A comparison of the properties and enzymatic activities of three angiotensin processing enzymes: angiotensin converting enzyme, prolyl endopeptidase and neutral endopeptidase 24.11 (1993), Life Sci., 52, 1461-1480.
[Schulz 1991] Schulz, R.; Sakane, Y.; Berry, C.; Ghai, R. Characterisation of neutral endopeptidase 3.4.24.11 (NEP) in the kidney: comparison between normotensive, genetically hypertensive and experimentally hypertensive rats (1991), J. Enzyme Inhib., 4, 347-358.
[Spillantini 1990] Spillantini, M.G.; Sicuteri, F.; Salmon, S.; Malfroy, B. Characterization of endopeptidase 3.4.24.11 ( enkephalinase ) activity in human plasma and cerebrospinal fluid (1990), Biochem. Pharmacol., 39, 1353-1356.
[Li 1995] Li, C.; Hersh, L.B. Neprilysin: assay methods, purification, and characterization (1995), Methods Enzymol., 248, 253-263.
[Hupe-Sodmann 1995] Hupe-Sodmann, K.; McGregor, G.P.; Bridenbaugh, R.; Goke, R.; Goke, B.; Thole, H.; Zimmermann, B.; Voigt, K. Characterisation of the processing by human neutral endopeptidase 24.11 of GLP-1(7-36) amide and comparison of the substrate specificity of the enzyme for other glucagon-like peptides (1995), Regul. Pept., 58, 149-156.
[Milhiet 1992] Milhiet, P.E.; Dennin, F.; Giocondi, M.C.; le Grimellec, C.; Garbay-Jaureguiberry, C.; Boucheix, C.; Roques, B.P. Detection of neutral endopeptidase-24.11/CD10 by flow cytometry and photomicroscopy using a new fluorescent inhibitor (1992), Anal. Biochem., 205, 57-64.
[Gabrilovac 2004] Gabrilovac, J.; Cupic, B.; Breljak, D.; Zekusic, M.; Boranic, M. Expression of CD13/aminopeptidase N and CD10/neutral endopeptidase on cultured human keratinocytes (2004), Immunol. Lett., 91, 39-47.
[Trebbien 2004] Trebbien, R.; Klarskov, L.; Olesen, M.; Holst, J.J.; Carr, R.D.; Deacon, C.F. Neutral endopeptidase 24.11 is important for the degradation of both endogenous and exogenous glucagon in anesthetized pigs (2004), Am. J. Physiol. Endocrinol. Metab., 287, E431-E438.
[Sansoe 2006] Sansoe, G.; Aragno, M.; Mastrocola, R.; Cutrin, J.C.; Silvano, S.; Mengozzi, G.; Smedile, A.; Rosina, F.; Danni, O.; Rizzetto, M. Overexpression of kidney neutral endopeptidase (EC 3.4.24.11) and renal function in experimental cirrhosis (2006), Am. J. Physiol. Renal Physiol., 290, F1337-F1343.
[Rice 2004] Rice, G.I.; Thomas, D.A.; Grant, P.J.; Turner, A.J.; Hooper, N.M. Evaluation of angiotensin-converting enzyme (ACE), its homologue ACE2 and neprilysin in angiotensin peptide metabolism (2004), Biochem. J., 383, 45-51.
[Walther 2004] Walther, T.; Stepan, H.; Pankow, K.; Becker, M.; Schultheiss, H.P.; Siems, W.E. Biochemical analysis of neutral endopeptidase activity reveals independent catabolism of atrial and brain natriuretic peptide (2004), Biol. Chem., 385, 179-184.
[Kajiyama 2005] Kajiyama, H.; Shibata, K.; Terauchi, M.; Morita, T.; Ino, K.; Mizutani, S.; Kikkawa, F. Neutral endopeptidase 24.11/CD10 suppresses progressive potential in ovarian carcinoma in vitro and in vivo (2005), Clin. Cancer Res., 11, 1798-1808.
[Pryde 2006] Pryde, D.C.; Maw, G.N.; Planken, S.; Platts, M.Y.; Sanderson, V.; Corless, M.; Stobie, A.; Barber, C.G.; Russell, R.; Foster, L.; Barker, L.; Wayman, C.; Van Der Graaf, P.; Stacey, P.; Morren, D.; Kohl, C.; Beaumont, K.; Coggon, S.; Tute, M. Novel selective inhibitors of neutral endopeptidase for the treatment of female sexual arousal disorder. Synthesis and activity of functionalized glutaramides (2006), J. Med. Chem., 49, 4409-4424.
[Spanier 2005] Spanier, B.; Stuerzenbaum, S.R.; Holden-Dye, L.M.; Baumeister, R. Caenorhabditis elegans neprilysin NEP-1: an effector of locomotion and pharyngeal pumping (2005), J. Mol. Biol., 352, 429-437.
[Marr 2004] Marr, R.A.; Guan, H.; Rockenstein, E.; Kindy, M.; Gage, F.H.; Verma, I.; Masliah, E.; Hersh, L.B. Neprilysin regulates amyloid Beta peptide levels (2004), J. Mol. Neurosci., 22, 5-11.
[Broccolini 2006] Broccolini, A.; Gidaro, T.; Morosetti, R.; Gliubizzi, C.; Servidei, T.; Pescatori, M.; Tonali, P.A.; Ricci, E.; Mirabella, M. Neprilysin participates in skeletal muscle regeneration and is accumulated in abnormal muscle fibres of inclusion body myositis (2006), J. Neurochem., 96, 777-789.
[Pardossi-Piquard 2006] Pardossi-Piquard, R.; Dunys, J.; Yu, G.; St.George-Hyslop, P.; Alves da Costa, C.; Checler, F. Neprilysin activity and expression are controlled by nicastrin (2006), J. Neurochem., 97, 1052-1056.
[Iwata 2004] Iwata, N.; Mizukami, H.; Shirotani, K.; Takaki, Y.; Muramatsu, S.; Lu, B.; Gerard, N.P.; Gerard, C.; Ozawa, K.; Saido, T.C. Presynaptic localization of neprilysin contributes to efficient clearance of amyloid-beta peptide in mouse brain (2004), J. Neurosci., 24, 991-998.
[Ayoub 2006] Ayoub, S.; Melzig, M.F. Induction of neutral endopeptidase (NEP) activity of SK-N-SH cells by natural compounds from green tea (2006), J. Pharm. Pharmacol., 58, 495-501.
[Huang 2004] Huang, J.; Guan, H.; Booze, R.M.; Eckman, C.B.; Hersh, L.B. Estrogen regulates neprilysin activity in rat brain (2004), Neurosci. Lett., 367, 85-87.
[Carter 2006] Carter, T.L.; Pedrini, S.; Ghiso, J.; Ehrlich, M.E.; Gandy, S. Brain neprilysin activity and susceptibility to transgene-induced Alzheimer amyloidosis (2006), Neurosci. Lett., 392, 235-239.
[Skidgel 2004] Skidgel, R.A.; Erdoes, E.G. Angiotensin converting enzyme (ACE) and neprilysin hydrolyze neuropeptides: a brief history, the beginning and follow-ups to early studies (2004), Peptides, 25, 521-525.
[Song 2004] Song, J.; Aumueller, G.; Xiao, F.; Wilhelm, B.; Albrecht, M. Cell specific expression of CD10/neutral endopeptidase 24.11 gene in human prostatic tissue and cells (2004), Prostate, 58, 394-405.
[Schmid 2005] Schmid, C.; Ghirlanda-Keller, C.; Gosteli-Peter, M. Ascorbic acid decreases neutral endopeptidase activity in cultured osteoblastic cells (2005), Regul. Pept., 130, 57-66.
[Oh-Hashi 2008] Oh-Hashi, K.; Ohkubo, K.; Shizu, K.; Fukuda, H.; Hirata, Y.; Kiuchi, K. Biosynthesis, processing, trafficking, and enzymatic activity of mouse neprilysin 2 (2008), Mol. Cell. Biochem., 313, 103-111.
[de Gortari 2007] de Gortari, P.; Vargas, M.A.; Martinez, A.; Garcia-Vazquez, A.I.; Uribe, R.M.; Chavez-Gutierrez, L.; Magdaleno, V.; Boileau, G.; Charli, J.L.; Joseph-Bravo, P. Stage-specific modulation of neprilysin and aminopeptidase N in the limbic system during kindling progression (2007), J. Mol. Neurosci., 33, 252-261.
[Barros 2007] Barros, N.M.; Campos, M.; Bersanetti, P.A.; Oliveira, V.; Juliano, M.A.; Boileau, G.; Juliano, L.; Carmona, A.K. Neprilysin carboxydipeptidase specificity studies and improvement in its detection with fluorescence energy transfer peptides (2007), Biol. Chem., 388, 447-455.
[Pryde 2007] Pryde, D.C.; Cook, A.S.; Burring, D.J.; Jones, L.H.; Foll, S.; Platts, M.Y.; Sanderson, V.; Corless, M.; Stobie, A.;Middleton, D.S.; Foster, L.; Barker, L.; Van Der Graaf, P.; Stacey, P.; Kohl, C.; Coggon, S.; Beaumont, K. Novel selective inhibitors of neutral endopeptidase for the treatment of female sexual arousal disorder (2007), Bioorg. Med. Chem., 15, 142-159.
[Moro 2007] Moro, C.; Klimcakova, E.; Lafontan, M.; Berlan, M.; Galitzky, J. Phosphodiesterase-5A and neutral endopeptidase activities in human adipocytes do not control atrial natriuretic peptide-mediated lipolysis (2007), Br. J. Pharmacol., 152, 1102-1110.
[Barber 2006] Barber, M.N.; Kanagasundaram, M.; Anderson, C.R.; Burrell, L.M.; Woods, R.L. Vascular neutral endopeptidase inhibition improves endothelial function and reduces intimal hyperplasia (2006), Cardiovasc. Res., 71, 179-188.
[Goodman 2006] Goodman, O.B.; Febbraio, M.; Simantov, R.; Zheng, R.; Shen, R.; Silverstein, R.L.; Nanus, D.M. Neprilysin inhibits angiogenesis via proteolysis of fibroblast growth factor-2 (2006), J. Biol. Chem., 281, 33597-33605.
[Broccolini 2008] Broccolini, A.; Gidaro, T.; De Cristofaro, R.; Morosetti, R.; Gliubizzi, C.; Ricci, E.; Tonali, P.A.; Mirabella, M. Hyposialylation of neprilysin possibly affects its expression and enzymatic activity in hereditary inclusion-body myopathy muscle (2008), J. Neurochem., 105, 971-981.
[Miners 2006] Miners, J.S.; Van Helmond, Z.; Chalmers, K.; Wilcock, G.; Love, S.; Kehoe, P.G. Decreased expression and activity of neprilysin in Alzheimer disease are associated with cerebral amyloid angiopathy (2006), J. Neuropathol. Exp. Neurol., 65, 1012-1021.
[Miners 2008] Miners, J.S.; Verbeek, M.M.; Rikkert, M.O.; Kehoe, P.G.; Love, S. Immunocapture-based fluorometric assay for the measurement of neprilysin-specific enzyme activity in brain tissue homogenates and cerebrospinal fluid (2008), J. Neurosci. Methods, 167, 229-236.
[Daily 2006] Daily, A.; Nath, A.; Hersh, L.B. Tat peptides inhibit neprilysin (2006), J. NeuroVirol., 12, 153-160.
[Kozlovski 2007] Kozlovski, V.I.; Lomnicka, M.; Jakubowski, A.; Chlopicki, S. Inhibition of neutral endopeptidase by thiorphan does not modify coronary vascular responses to angiotensin I, angiotensin II and bradykinin in the isolated guinea pig heart (2007), Pharmacol. Rep., 59, 421-427.
[Kiss 2006] Kiss, A.; Kowalski, J.; Melzig, M.F. Effect of Epilobium angustifolium L. extracts and polyphenols on cell proliferation and neutral endopeptidase activity in selected cell lines (2006), Pharmazie, 61, 66-69.
[El-Amouri 2008] El-Amouri, S.S.; Zhu, H.; Yu, J.; Marr, R.; Verma, I.M.; Kindy, M.S. Neprilysin: an enzyme candidate to slow the progression of Alzheimer's disease (2008), Am. J. Pathol., 172, 1342-1354.
[Dolcini 2008] Dolcini, V.; Dunys, J.; Sevalle, J.; Chen, F.; Guillot-Sestier, M.V.; St George-Hyslop, P.; Fraser, P.E.; Checler, F. TMP21 regulates Abeta production but does not affect caspase-3, p53, and neprilysin (2008), Biochem. Biophys. Res. Commun., 371, 69-74.
[Chen 2009] Chen, K.L.; Wang, S.S.; Yang, Y.Y.; Yuan, R.Y.; Chen, R.M.; Hu, C.J. The epigenetic effects of amyloid-beta(1-40) on global DNA and neprilysin genes in murine cerebral endothelial cells (2009), Biochem. Biophys. Res. Commun., 378, 57-61.
[Spencer 2008] Spencer, B.; Marr, R.A.; Rockenstein, E.; Crews, L.; Adame, A.; Potkar, R.; Patrick, C.; Gage, F.H.; Verma, I.M.; Masliah, E. Long-term neprilysin gene transfer is associated with reduced levels of intracellular Abeta and behavioral improvement in APP transgenic mice (2008), BMC Neurosci., 9, 109.
[Fleischmann 2008] Fleischmann, A.; Schlomm, T.; Huland, H.; Koellermann, J.; Simon, P.; Mirlacher, M.; Salomon, G.; Chun, F.H.; Steuber, T.; Simon, R.; Sauter, G.; Graefen, M.; Erbersdobler, A. Distinct subcellular expression patterns of neutral endopeptidase (CD10) in prostate cancer predict diverging clinical courses in surgically treated patients (2008), Clin. Cancer Res., 14, 7838-7842.
[Bukowska 2008] Bukowska, A.; Lendeckel, U.; Krohn, A.; Keilhoff, G.; ten Have, S.; Neumann, K.H.; Goette, A. Atrial fibrillation down-regulates renal neutral endopeptidase expression and induces profibrotic pathways in the kidney (2008), Europace, 10, 1212-1217.
[Thomas 2008] Thomas, C.J.; McAllen, R.M.; Salo, L.M.; Woods, R.L. Restorative effect of atrial natriuretic peptide or chronic neutral endopeptidase inhibition on blunted cardiopulmonary vagal reflexes in aged rats (2008), Hypertension, 52, 696-701.
[Imaki 2008] Imaki, R.; Niwano, S.; Niwano, H.; Satoh, D.; Yoshida, T.; Masaki, Y.; Izumi, T. Neutral endopeptidase inhibitor suppresses the early phase of atrial electrical remodeling in a canine rapid atrial pacing model (2008), Indian Pacing Electrophysiol. J., 8, 102-113.
[Mak 2008] Mak, I.T.; Kramer, J.H.; Chmielinska, J.J.; Khalid, M.H.; Landgraf, K.M.; Weglicki, W.B. Inhibition of neutral endopeptidase potentiates neutrophil activation during Mg-deficiency in the rat (2008), Inflamm. Res., 57, 300-305.
[Iijima-Ando 2008] Iijima-Ando, K.; Hearn, S.A.; Granger, L.; Shenton, C.; Gatt, A.; Chiang, H.C.; Hakker, I.; Zhong, Y.; Iijima, K. Overexpression of neprilysin reduces Alzheimer amyloid-beta42 (Abeta42)-induced neuron loss and intraneuronal Abeta42 deposits but causes a reduction in cAMP-responsive element-binding protein-mediated transcription, age-dependent axon pathology, and premature death in Drosophila (2008), J. Biol. Chem., 283, 19066-19076.
[Wang 2009] Wang, R.; Wang, S.; Malter, J.S.; Wang, D.S. Effects of HNE-modification induced by Abeta on neprilysin expression and activity in SH-SY5Y cells (2009), J. Neurochem., 108, 1072-1082.
[Yao 2008] Yao, M.; Nguyen, T.V.; Rosario, E.R.; Ramsden, M.; Pike, C.J. Androgens regulate neprilysin expression: role in reducing beta-amyloid levels (2008), J. Neurochem., 105, 2477-2488.
[Guan 2009] Guan, H.; Liu, Y.; Daily, A.; Police, S.; Kim, M.H.; Oddo, S.; LaFerla, F.M.; Pauly, J.R.; Murphy, M.P.; Hersh, L.B. Peripherally expressed neprilysin reduces brain amyloid burden: a novel approach for treating Alzheimer's disease (2009), J. Neurosci. Res., 87, 1462-1473.
[Rose 2009] Rose, J.B.; Crews, L.; Rockenstein, E.; Adame, A.; Mante, M.; Hersh, L.B.; Gage, F.H.; Spencer, B.; Potkar, R.; Marr, R.A.; Masliah, E. Neuropeptide Y fragments derived from neprilysin processing are neuroprotective in a transgenic model of Alzheimer's disease (2009), J. Neurosci., 29, 1115-1125.
[Meilandt 2009] Meilandt, W.J.; Cisse, M.; Ho, K.; Wu, T.; Esposito, L.A.; Scearce-Levie, K.; Cheng, I.H.; Yu, G.Q.; Mucke, L. Neprilysin overexpression inhibits plaque formation but fails to reduce pathogenic Abeta oligomers and associated cognitive deficits in human amyloid precursor protein transgenic mice (2009), J. Neurosci., 29, 1977-1986.
[Burgos-Ramos 2009] Burgos-Ramos, E.; Puebla-Jimenez, L.; Arilla-Ferreiro, E. Minocycline prevents Abeta(25-35)-induced reduction of somatostatin and neprilysin content in rat temporal cortex (2009), Life Sci., 84, 205-210.
[Zaheer-ul-Haq 2009] Zaheer-ul-Haq, M.S.; Iqbal, S. Receptor-based 3D-QSAR study for recognizing true binding mode of mercaptoacyldipeptides at the active site of neutral endopeptidase (2009), Med. Chem., 5, 50-65.
[Betts 2008] Betts, V.; Leissring, M.A.; Dolios, G.; Wang, R.; Selkoe, D.J.; Walsh, D.M. Aggregation and catabolism of disease-associated intra-Abeta mutations: reduced proteolysis of AbetaA21G by neprilysin (2008), Neurobiol. Dis., 31, 442-450.
[Kraemer 2008] Kraemer, H.H.; He, L.; Lu, B.; Birklein, F.; Sommer, C. Increased pain and neurogenic inflammation in mice deficient of neutral endopeptidase (2008), Neurobiol. Dis., 35, 177-183.
[Maeshiro 2008] Maeshiro, K.; Takamori, S.; Mifune, H.; Matsuo, T.; Kimura, N.Y.; Honda, J.; Shirouzu, K. Changes in A-type natriuretic peptide and its receptors induced by a neutral endopeptidase inhibitor in a rat model of sepsis (2008), Surg. Today, 38, 130-134.
[Takeuchi 2008] Takeuchi, Y.; Uetsuka, K.; Murayama, M.; Kikuta, F.; Takashima, A.; Doi, K.; Nakayama, H. Complementary distributions of amyloid-beta and neprilysin in the brains of dogs and cats (2008), Vet. Pathol., 45, 455-466.
[Belyaev 2009] Belyaev, N.; Nalivaeva, N.; Makova, N.; Turner, A. Neprilysin gene expression requires binding of the amyloid precursor protein intracellular domain to its promoter: Implications for Alzheimer disease (2009), EMBO Rep., 10, 94-100.
[Davidson 2009] Davidson, E.; Coppey, L.; Lu, B.; Arballo, V.; Calcutt, N.A.; Gerard, C.; Yorek, M. The roles of streptozotocin neurotoxicity and neutral endopeptidase in murine experimental diabetic neuropathy (2009), Exp. Diabetes Res., 2009, 431980.
[Fitzpatrick 2009] Fitzpatrick, P.A.; Guinan, A.F.; Walsh, T.G.; Murphy, R.P.; Killeen, M.T.; Tobin, N.P.; Pierotti, A.R.; Cummins, P.M. Down-regulation of neprilysin (EC3.4.24.11) expression in vascular endothelial cells by laminar shear stress involves NADPH oxidase-dependent ROS production (2009), Int. J. Biochem. Cell Biol., 41, 2287-2294.
[Zraika 2010] Zraika, S.; Aston-Mourney, K.; Marek, P.; Hull, R.L.; Green, P.S.; Udayasankar, J.; Subramanian, S.L.; Raleigh, D.P.; Kahn, S.E. Neprilysin impedes islet amyloid formation by inhibition of fibril formation rather than peptide degradation (2010), J. Biol. Chem., 285, 18177-18183.
[Liang 2010] Liang, K.; Yang, L.; Yin, C.; Xiao, Z.; Zhang, J.; Liu, Y.; Huang, J. Estrogen stimulates degradation of beta-amyloid peptide by up-regulating neprilysin (2010), J. Biol. Chem., 285, 935-942.
[Davies 2009] Davies, K.P. The role of opiorphins (endogenous neutral endopeptidase inhibitors) in urogenital smooth muscle biology (2009), J. Sex Med., 6 Suppl 3, 286-291.
[Gu 2010] Gu, J.; Noe, A.; Chandra, P.; Al-Fayoumi, S.; Ligueros-Saylan, M.; Sarangapani, R.; Maahs, S.; Ksander, G.; Rigel, D.F.; Jeng, A.Y.; Lin, T.H.; Zheng, W.; Dole, W.P. Pharmacokinetics and pharmacodynamics of LCZ696, a novel dual-acting angiotensin receptor-neprilysin inhibitor (ARNi) (2010), J. Clin. Pharmacol., 50, 401-414.
[Ruilope 2010] Ruilope, L.M.; Dukat, A.; Boehm, M.; Lacourciere, Y.; Gong, J.; Lefkowitz, M.P. Blood-pressure reduction with LCZ696, a novel dual-acting inhibitor of the angiotensin II receptor and neprilysin: a randomised, double-blind, placebo-controlled, active comparator study (2010), Lancet, 375, 1255-1266.
[Gunia 2010] Gunia, S. Molecular interaction between arsenic hydrate microcrystals and the cell-surface endopeptidase CD10 (neprilysin) - a possible link to the development of renal and cutaneous malignancies upon occupational exposure to arsenic compounds? (2010), Med. Hypotheses, 75, 35-37.
[Huehne 2010] Huehne, K.; Schaal, U.; Leis, S.; Uebe, S.; Gosso, M.F.; van den Maagdenberg, A.M.; Maihoefner, C.; Birklein, F.; Rautenstrauss, B.; Winterpacht, A. Lack of genetic association of neutral endopeptidase (NEP) with complex regional pain syndrome (CRPS) (2010), Neurosci. Lett., 472, 19-23.
[Sekiguchi 2009] Sekiguchi, H.; Habuchi, C.; Iritani, S.; Arai, T.; Ozaki, N. Expression of neprilysin, somatostatin and the somatostatin sst5 receptor in the hippocampal formation of brains from Alzheimers disease patients (2009), Psychogeriatrics, 9, 132-138.
[Jacob 2009] Jacob, S.; Deyo, D.J.; Cox, R.A.; Traber, D.L.; Herndon, D.N.; Hawkins, H.K. Mechanisms of toxic smoke inhalation and burn injury: role of neutral endopeptidase and vascular leakage in mice (2009), Toxicol. Mech. Methods, 19, 191-196.
[Hafez 2011] Hafez, D.; Huang, J.Y.; Huynh, A.M.; Valtierra, S.; Rockenstein, E.; Bruno, A.M.; Lu, B.; DesGroseillers, L.; Masliah, E.; Marr, R.A. Neprilysin-2 is an important beta-amyloid degrading enzyme (2011), Am. J. Pathol., 178, 306-312.
[Groubman 2010] Groubman, M.A.; Kamanina, Y.V.; Petrushanko, I.I.u.; Rubtsov, A.M.; Lopina, O.D. Neutral endopeptidase neprilysin is copurified with Na,K-ATPase from rabbit outer medulla and hydrolyzes its alpha-subunit (2010), Biochemistry (Moscow), 75, 1281-1284.
[Glossop 2011] Glossop, M.S.; Bazin, R.J.; Dack, K.N.; Fox, D.N.; MacDonald, G.A.; Mills, M.; Owen, D.R.; Phillips, C.; Reeves, K.A.; Ringer, T.J.; Strang, R.S.; Watson, C.A. Synthesis and evaluation of heteroarylalanine diacids as potent and selective neutral endopeptidase inhibitors (2011), Bioorg. Med. Chem. Lett., 21, 3404-3406.
[Li 2010] Li, M.; Sun, M.; Liu, Y.; Yu, J.; Yang, H.; Fan, D.; Chui, D. Copper downregulates neprilysin activity through modulation of neprilysin degradation (2010), J. Alzheimers Dis., 19, 161-169.
[Morales-Mulia 2012] Morales-Mulia, M.; de Gortari, P.; Amaya, M.I.; Mendez, M. Activity and expression of enkephalinase and aminopeptidase N in regions of the mesocorticolimbic system are selectively modified by acute ethanol administration (2012), J. Mol. Neurosci., 46, 58-67.
[Chen 2010] Chen, P.T.; Liao, T.Y.; Hu, C.J.; Wu, S.T.; Wang, S.S.; Chen, R.P. A highly sensitive peptide substrate for detecting two Ass-degrading enzymes: neprilysin and insulin-degrading enzyme (2010), J. Neurosci. Methods, 190, 57-62.
[Marr 2014] Marr, R.A.; Hafez, D.M. Amyloid-beta and Alzheimers disease: the role of neprilysin-2 in amyloid-beta clearance (2014), Front. Aging Neurosci., 6, 187.
[Morisaki 2013] Morisaki, N.; Ohuchi, A.; Moriwaki, S. The role of neprilysin in regulating the hair cycle (2013), PLoS ONE, 8, e55947.
[de Oliveira 2018] de Oliveira, R.W.; Julian, G.S.; Perry, J.C.; Tufik, S.; Chagas, J.R. Chronic intermittent hypoxia induces changes on the expression and activity of neprilysin (EC 3.4.24.11) in the brain of rats (2018), Neurosci. Lett., 678, 43-47 .